argR regulon
Bacillus subtilis subsp. subtilis str. 168, Abasy Atlas

Regulator gene: BSU24250, transcriptional regulator (AhrC(ArgR)-arginine)

Activated targets (7):
- rocG (BSU37790), catabolic NAD-specific glutamate dehydrogenase RocG: weak evidence
- rocC (BSU37760), amino acid permease RocC: weak evidence
- rocA (BSU37780), 1-pyrroline-5-carboxylate dehydrogenase: weak evidence
- rocB (BSU37770), arginine utilization protein RocB: weak evidence
- rocD (BSU40340), ornithine aminotransferase: weak evidence
- rocE (BSU40330), amino acid permease RocE: weak evidence
- rocF (BSU40320), arginase: weak evidence

Repressed targets (9):
- argC (BSU11190), N-acetyl-gamma-glutamyl-phosphate reductase: weak evidence
- argH (BSU29440), argininosuccinate lyase: weak evidence
- carB (BSU11240), carbamoyl-phosphate synthase arginine-specific large chain: weak evidence
- argJ (BSU11200), arginine biosynthesis bifunctional protein ArgJ: weak evidence
- carA (BSU11230), carbamoyl-phosphate synthase arginine-specific small chain: weak evidence
- argD (BSU11220), acetylornithine aminotransferase: weak evidence
- argB (BSU11210), acetylglutamate kinase: weak evidence
- argF (BSU11250), ornithine carbamoyltransferase: weak evidence
- argG (BSU29450), argininosuccinate synthase: weak evidence
